SURF2 (Homo sapiens): relations recorded in Comparative Toxicogenomics Database
This database curates links between chemicals and genes. Its gene-to-gene pairs are inferred by rule, often only because both genes are linked to the same chemical, so the cited papers may not show a direct effect.

SURF2 has its state changed by AQP7 [PMID 11972053, 32406909]; AQP9 [PMID 11972053, 19341753, 32406909]; AS3MT [PMID 28537708, 32406909]; CTSL [PMID 23968587, 32406909]; GSTO1 [PMID 16930657, 32406909]; OGA; PNP [PMID 12928150, 19248796, 32406909]; SLCO1B1 [PMID 16479312, 32406909].
SURF2 is affected by CH-223191 [PMID 28655636]; FR900359 [PMID 37730182]; Vitamin E [PMID 19244175]; arsenite(3-) [PMID 32406909]; butanal [PMID 26079696]; copper(II) sulfate [PMID 19549813]; cyclosporin A [PMID 20106945, 22147139]; cylindrospermopsin [PMID 24921660]; enzyme inhibitor [PMID 23301498]; methylarsonous acid [PMID 24625837]; paracetamol [PMID 29067470]; perfluorononanoic acid [PMID 32588087]; ribonucleotide; silicon dioxide [PMID 25895662]; valproic acid [PMID 25979313].
SURF2 is in a complex with G3BP1.